Reaction: H+ + NADPH + O2 + Farnesol <-> H2O + NADP+ + 12-Hydroxyfarnesol (SABIO-RK)

Mycobacterium tuberculosis: methyl-branched lipid omega-hydroxylase (EC 1.14.15.14), cyp124 (P9WPP3). Source: Biochemical and structural characterization of CYP124: a methyl-branched lipid omega-hydroxylase from Mycobacterium tuberculosis (PMID 19933331).
  H+ + O2 + NADPH + Farnesol => NADP+ + 12-Hydroxyfarnesol + H2O